A KEGG ortholog group

Pathways:
  RNA degradation (map03018)

Functional classification:
  KEGG Orthology (KO) > Brite Hierarchies > Protein families: genetic information processing > Messenger RNA biogenesis
  Messenger RNA biogenesis > Eukaryotic type > mRNA degradation factors > 3'-5' decay > Exosome cofactors

Name of this ortholog: M-phase phosphoprotein 6, animal type
KEGG ortholog K12593
Symbol: MPHOSPH6, MPP6

Genes in model organisms:
  Homo sapiens (human): MPHOSPH6
  Mus musculus (house mouse): Mphosph6
  Drosophila melanogaster (fruit fly): Mpp6
  Caenorhabditis elegans (nematode): F29A7.6
  Arabidopsis thaliana (thale cress): AT5G59460
  Rattus norvegicus (rat): 134479289, 134479437, 134479438, 134479439, 134479440, 134479441, 134479442, 134479443, 134479444, Mphosph6
  Danio rerio (zebrafish): mphosph6
  Schizosaccharomyces pombe (fission yeast): mpp6
  Oryza sativa japonica (Japanese rice): 4325469

References:
  Schilders G et al. C1D and hMtr4p associate with the human exosome subunit PM/Scl-100 and are involved in pre-rRNA processing. Nucleic Acids Res 35:2564-72 (2007) doi:10.1093/nar/gkm082
